Organism: Bacillus subtilis subsp. subtilis str. 168
Source: Abasy Atlas

Activated targets (7):
- yqiS (BSU24090), phosphate BCFA and butyryl coenzyme A transferase: weak evidence
- yqiT (BSU24080), branched-chain amino acid dehydrogenase: weak evidence
- bfmBB (BSU24030), branched-chain alpha-keto acid dehydrogenase E2 subunit (lipoamide acyltransferase): weak evidence
- bfmBC (BSU24060), branched-chain alpha-keto acid dehydrogenase E3 subunit (dihydrolipoamide dehydrogenase): weak evidence
- bfmBAA (BSU24050), branched-chain alpha-keto acid dehydrogenase E1 subunit: weak evidence
- bfmBAB (BSU24040), branched-chain alpha-keto acid dehydrogenase E1 subunit: weak evidence
- buk (BSU24070), butyrate kinase: weak evidence

Regulon: yqiR regulon
Regulator gene: BSU24100, transcriptional regulator
